Class: catalytic receptor

Ligands:
Endogenous: growth differentiation factor 15 [GDF15] (agonist; pKd 7.6; human; PMID 28846098)
LY3463251 (agonist; pEC50 7.3; human; PMID 36630958)
LY3463251 (agonist; pEC50 6.9; mouse; PMID 36630958)
LY3463251 (agonist; pKd 8.5; human; PMID 36630958)
GRASP (antagonist; pKd 7.1; human; PMID 37506293)

Target: GDNF family receptor alpha like
Family: GDNF Family Receptor (GFR)
Genes: human GFRAL; mouse Gfral; rat Gfral